MNXR164764: reaction in the MetaNetX namespace

Reaction: diphosphate (MNXM11) + AMP (MNXM728294) + 30-hydroxytriacontanoyl-CoA (MNXM819347) = omega-hydroxy-triacontanoate (MNXM27373) + ATP (MNXM3) + CoA (MNXM727276)
Mass and charge balanced.
EC numbers: 6.2.1.M34

The same reaction in each source database:
- MetaCyc RXN-20354: 30-hydroxytriacontanoate + ATP + coenzyme A => 30-hydroxytriacontanoyl-CoA + AMP + diphosphate
